Dbt (MGI:MGI:105386)
GO-CAM causal activity model. Organism: Mus musculus.

Other statements:
- Dbt (located in mitochondrion (part of brain)) [PMID 14651853]
- Dbt (located in mitochondrion (part of heart)) [PMID 14651853]
- Dbt (located in mitochondrion (part of liver)) [PMID 14651853]
- Dbt (located in mitochondrion (part of metanephros)) [PMID 14651853]
- Dbt (located in mitochondrion) [PMID 18614015]